Organism: Salmonella paratyphi B (strain ATCC BAA-1250 / SPB7)

Sub-pathway: D-ribose 5-phosphate from beta-D-ribopyranose
Step 1 of 2: D-ribose pyranase, gene rbsD (SPAB_04825), UniProt A9MXC5, EC 5.4.99.62
  beta-D-ribopyranose = beta-D-ribofuranose [RHEA:25432]
  Location: Cytoplasm
  Function: Catalyzes the interconversion of beta-pyran and beta-furan forms of D-ribose.
  Evidence for the pathway: by sequence model

Pathway: D-ribose degradation (carbohydrate metabolism) in Salmonella paratyphi B (strain ATCC BAA-1250 / SPB7).
